Pathway figure: Rb1 pathway
Paper: Genetics of Glioblastoma: A Window into Its Imaging and Histopathologic Variability. Clifford J. Belden, et al. Radiographics.  October 2011;31(6):1717-1740. PMC5410960, F4
Automatic matches of the figure's words to Homo sapiens gene names (unchecked): CDKN2A, CDK4, RB1

Caption: Rb1 pathway. Chart shows the pathway in which Rb1 protein blocks cell cycle progression. This pathway may be disrupted in patients with glioblastoma by direct mutation of Rb1, which makes it ineffective, or through overexpression of cyclin-dependent kinase 4 (CDK4), which occurs either directly or by deletion of CDKN2A, which inhibits CDK4.
